Pathway figure: Differential gene expressions in plant hormone signal transduction pathways among D
Paper: A Dual Regulatory Mechanism of Hormone Signaling and Fungal Community Structure Underpin Dendrobine Accumulation in Dendrobium nobile. Yongxia Zhao, et al. Biomolecules. 2025 Oct;15(10). PMC12562096, F3
Text mining of the figure suggests these Homo sapiens genes: EBF2, EBF1, BIN2

Caption: Differential gene expressions in plant hormone signal transduction pathways among D. nobile samples from four elevations. Heatmap showing changes in the expression of key signaling genes across three comparisons: CY01Y vs. YJ01Y, CY01Y vs. KX01Y, and CY01Y vs. ZS01Y. Hormone-related genes in the GA, ABA, JA, and SA pathways exhibited coordinated upregulation in CY01Y
